Pumiloside (cpd16526) in ModelSEED biochemistry

formula C26H28N2O9, charge 0, mass 512.0; SMILES C=C[C@H]1[C@H](O[C@@H]2O[C@H](CO)[C@@H](O)[C@H](O)[C@H]2O)OC=C2C(=O)N3Cc4c([nH]c5ccccc5c4=O)[C@@H]3C[C@H]21; InChIKey ODQBQUXGRYBRTP-FWMZWJSFSA-N

KEGG C16723; MetaCyc CPD-15042

Formed in:
- Strictosamide => Pumiloside (rxn12132)
- Deoxypumiloside => Pumiloside (rxn12133)
- O2 + 2 Reduced flavin + strictosamide ketolactam <=> 3 H2O + 2 H+ + 2 Flavin + Pumiloside (rxn47497)